EC 2.7.8.15: UDP-N-acetylglucosamine-dolichyl-phosphate N-acetylglucosaminephosphotransferase (BRENDA) (part 1 of 2)
BRENDA pathways: dolichyl-diphosphooligosaccharide biosynthesis
KEGG pathways: N-Glycan biosynthesis
MetaCyc pathways: protein N-glycosylation initial phase (eukaryotic)

Sharma, C.B.; Lehle, L.; Tanner, W. Solubilization and characterization of the initial enzymes of the dolichol pathway from yeast (1982), Eur. J. Biochem., 126, 319-325.
Organisms: Saccharomyces cerevisiae, Saccharomyces cerevisiae X2180-1A
Protein: X2180-1A [Saccharomyces cerevisiae, Saccharomyces cerevisiae X2180-1A]
Natural substrates and products: UDP-N-acetyl-D-glucosamine + dolichyl phosphate -> ? (first enzyme of dolichol pathway) [Saccharomyces cerevisiae, Saccharomyces cerevisiae X2180-1A]
Substrates and products: UDP-N-acetyl-alpha-D-glucosamine + dolichyl phosphate -> UMP + N-acetyl-alpha-D-glucosaminyl-diphosphodolichol [Saccharomyces cerevisiae, Saccharomyces cerevisiae X2180-1A]
Metals and ions: Ca2+ (divalent metal required, Ca2+ is less effective than Mg2+) [Saccharomyces cerevisiae]; Mg2+ (divalent metal required, optimal activity in presence of Mg2+) [Saccharomyces cerevisiae]; Mn2+ (divalent metal required, Mn2+ is less effective than Mg2+) [Saccharomyces cerevisiae]
Inhibitors (-): tunicamycin (1 mM, complete inhibition) [Saccharomyces cerevisiae]; UDP (1 mM, 55% inhibition) [Saccharomyces cerevisiae]; UMP (1 mM, 45% inhibition) [Saccharomyces cerevisiae]
KM: 0.001 mM for dolichyl phosphate (pH 7.5) [Saccharomyces cerevisiae]; 0.015 mM for UDP-GlcNAc (pH 7.5) [Saccharomyces cerevisiae]; 0.18 mM for dolichyl phosphate (pH 7.5) [Saccharomyces cerevisiae]
Localisation: membrane [Saccharomyces cerevisiae]; microsome [Saccharomyces cerevisiae]
pH optimum: 7.5 [Saccharomyces cerevisiae]
pH range: 6.5-8.5 (pH 6.5: about 60% of maximal activity, pH 8.5: about 35% of maximal activity) [Saccharomyces cerevisiae]
Stability: a 1:4 dilution leads to a 65% loss of activity [Saccharomyces cerevisiae]
Storage: -20°C, solubilized enzyme loses 96% of its activity after 6 days, only 20% loss of activity after 6 days in presence of 0.07 mM UDP-GlcNAc [Saccharomyces cerevisiae]

Villemez, C.L.; Carlo, P.L. Properties of a soluble polyprenyl phosphate. UDP-D-N-acetylglucosamine N-acetylglucosamine-1-phosphate transferase (1980), J. Biol. Chem., 255, 8174-8178.
Organisms: Acanthamoeba castellanii
Substrates and products: UDP-N-acetyl-alpha-D-glucosamine + dolichyl phosphate -> UMP + N-acetyl-alpha-D-glucosaminyl-diphosphodolichol
Metals and ions: Mg2+ (divalent cation required for dialyzed enzyme, maximal activity in presence of 8-10 mM); Mn2+ (divalent cation required for dialyzed enzyme, Mg2+ or Mn2+)
Inhibitors (-): Diumycin
KM: 0.0005 mM for UDP-GlcNAc (pH 7.4, 30°C); 0.0045 mM for dolichyl phosphate (pH 7.4, 30°C)
Source tissue: cell culture; cyst
pH optimum: 7.4-7.8
pH range: 7-8.7 (pH 6.0: no activity, pH 7.0: 85% of maximal activity, pH 8.7: 64% of maximal activity)
Temperature optimum: 30 °C
Temperature range: 25-40 °C (0°C: no activity, 15°C: 11% of maximal activity, 25°C: 73% of maximal activity, 35°C: 96% of maximal activity, 40°C: 57% of maximal activity)
Thermal stability: 30 °C (1 h, stable)
Storage: -20°C or -70°C, stable for 2 weeks; 4°C, completely stable for 9-10 days. No significant loss of activity after 63 days in presence of NaN3

Shailubhai, K.; Dong-Yu, B.; Saxena, E.S.; Vijay, I.K. Purification and characterization of UDP-N-acetyl-D-glucosamine:dolichol phosphate N-acetyl-D-glucosamine-1-phosphate transferase involved in the biosynthesis of asparagine-linked glycoproteins in the mammary gland (1988), J. Biol. Chem., 263, 15964-15972.
Organisms: Bos taurus
Natural substrates and products: UDP-N-acetyl-D-glucosamine + dolichyl phosphate -> ? (enzyme initiates the dolichol cycle for the biosynthesis of asparagine-linked glycoproteins)
Substrates and products: UDP-N-acetyl-alpha-D-glucosamine + dolichyl phosphate -> UMP + N-acetyl-alpha-D-glucosaminyl-diphosphodolichol
Metals and ions: Mg2+ (stimulates); Mn2+ (stimulates)
Activators (+): Dolichyl-phosphoryl-mannose (stimulates)
Inhibitors (-): Diumycin; dolichyl phosphate (at high concentrations); Hg2+ (partially reversed by dithiothreitol); iodoacetamide; PCMB; tunicamycin; UDP; UDP-glucose; UDP-hexanolamine; UDP-xylose; UMP
KM: 0.0045 mM for UDP-GlcNAc (pH 7.6, 37°C); 0.016 mM for dolichyl phosphate (pH 7.6, 37°C)
Localisation: microsome
Source tissue: mammary gland (lactating)
Post-translational modification: the enzyme is not a glycoprotein of the asparagine-linked type
Subunits: results indicate that either 70000 MW band in SDS-PAGE is a precursor form of the enzyme or this polypeptide, representing the native enzyme or its subunit, is proteolyzed to smaller, enzymatically active peptides of 50000 Da and 46000 Da during purification
Molecular weight: 330000-360000 Da (large molecular mass of the enzyme can be due to aggregation of the hydrophobic, membrane-derived enzyme rather than resulting from subunit interaction, gel filtration)
pH optimum: 7.4-7.6
Stability: purified enzyme is resistant to digestion with either endo-beta-N-acetylglucosaminidase H or F
Storage: 4°C, solubilized enzyme loses most of its activity within 12 h

Kaushal, G.P.; Elbein, A.D. Purification and properties of UDP-GlcNAc:dolichyl-phosphate GlcNAc-1-phosphate transferase. Activation and inhibition of the enzyme (1985), J. Biol. Chem., 260, 16303-16309.
Organisms: Sus scrofa
Substrates and products: UDP-N-acetyl-alpha-D-glucosamine + dolichyl phosphate -> UMP + N-acetyl-alpha-D-glucosaminyl-diphosphodolichol
Metals and ions: Ca2+ (less effective than Mn2+ or Mg2+); Mg2+ (either Mn2+, 1 mM, or Mg2+, 10 mM, required for optimal activity); Mn2+ (either Mn2+, 1 mM, or Mg2+, 10 mM, required for optimal activity)
Activators (+): Dolichyl-phosphoryl-mannose (stimulates); GDP-mannose (stimulates by protecting the substrate UDP-GlcNAc from degradation); phosphatidylglycerol (solubilized enzyme is stimulated by exogenously added phospholipids in order of increasing activity: phosphatidylglycerol, phosphatidylinositol, phosphatidylserine); phosphatidylinositol (solubilized enzyme is stimulated by exogenously added phospholipids in order of increasing activity: phosphatidylglycerol, phosphatidylinositol, phosphatidylserine); phosphatidylserine (solubilized enzyme is stimulated by exogenously added phospholipids in order of increasing activity: phosphatidylglycerol, phosphatidylinositol, phosphatidylserine); Phospholipid (solubilized enzyme is stimulated by exogenously added phospholipids in order of increasing activity: phosphatidylglycerol, phosphatidylinositol, phosphatidylserine)
Inhibitors (-): NEM (protected to the extent of about 50% when all of the substrates, UDP-GlcNAc, dolichyl phosphate and Mn2+ are added before addition of the sulfhydryl reagent); PCMB (protected to the extent of about 50% when all of the substrates, UDP-GlcNAc, dolichyl phosphate anf Mn2+ are added before addition of the sulfhydryl reagent)
KM: 0.0001 mM for UDP-GlcNAc (pH 7.5, 37°C); 0.001 mM for dolichyl phosphate (pH 7.5, 37°C)
Localisation: microsome
Source tissue: aorta
pH optimum: 7.4-7.6
Storage: 0-4°C, 20% glycerol, 0.02 mg phosphatidylglycerol/mg of protein, less than 20% loss of activity after 6 days. In absence of both glycerol and phosphatidylglycerol the enzyme is quite unstable and loses most of its activity within 24 h
Purification: partial

Plouhar, P.L.; Bretthauer, R.K. A phospholipid requirement for dolichol pyrophosphate N-acetylglucosamine synthesis in phospholipase A2-treated rat lung microsomes (1982), J. Biol. Chem., 257, 8907-8911.
Organisms: Rattus norvegicus
Substrates and products: UDP-N-acetyl-alpha-D-glucosamine + dolichyl phosphate -> UMP + N-acetyl-alpha-D-glucosaminyl-diphosphodolichol
Activators (+): Phospholipid (endogenous microsomal phospholipid is required for reaction to proceed normally in rat lung microsomes)
Localisation: microsome
Source tissue: lung

Heifetz, A.; Keenan, R.W.; Elbein, A.D. Mechanism of action of tunicamycin on the UDP-GlcNAc:dolichyl-phosphate Glc-NAc-1-phosphate transferase (1979), Biochemistry, 18, 2186-2192.
Organisms: Sus scrofa
Substrates and products: UDP-N-acetyl-alpha-D-glucosamine + dolichyl phosphate -> UMP + N-acetyl-alpha-D-glucosaminyl-diphosphodolichol; UDP-N-acetyl-alpha-D-glucosamine + dolichyl phosphate <=> UMP + N-acetyl-alpha-D-glucosaminyl-diphosphodolichol
Activators (+): phosphatidylcholine (0.001 mM/ml, 30-40% inhibition)
Inhibitors (-): tunicamycin (0.00005-0.0001 mg/ml, 50% inhibition, noncompetitive with respect to UDP-GlcNAc or dolichyl phosphate, both directions)
KM: 0.0002 mM for UDP-GlcNAc (37°C); 0.0007 mM for dolichyl phosphate (37°C)
Localisation: microsome
Source tissue: aorta

Kaushal, G.P.; Elbein, A.D. Properties of solubilized UDP-GlcNAc:dolichyl phosphate-GlcNAc-1-P-transferase from soybean cultured cells (1986), Plant Physiol., 82, 748-752.
Organisms: Glycine max
Substrates and products: UDP-N-acetyl-alpha-D-glucosamine + dolichyl phosphate -> UMP + N-acetyl-alpha-D-glucosaminyl-diphosphodolichol
Metals and ions: Ca2+ (1-2 mM, weak stimulation); Mg2+ (10 mM required for optimal activity); Mn2+ (1-2 mM, weak stimulation)
Activators (+): phosphatidylglycerol (2- to 3fold maximal stimulation at 0.06 mg/ml); phosphatidylinositol (stimulates)
Inhibitors (-): Amphomycin; Ca2+ (above 2 mM); Diumycin; GDP-mannose; Mn2+ (above 2 mM); phosphatidylcholine; phosphatidylethanolamine; phosphatidylserine; Showdomycin; tunicamycin; UDP-glucose
KM: 0.00042 mM for UDP-GlcNAc (pH 7.5, 37°C); 0.0062 mM for dolichyl phosphate (pH 7.5, 37°C)
Localisation: microsome
Source tissue: cell culture
pH optimum: 7.2-7.6

Chandra, N.C.; Doody, M.B.; Bretthauer, R.K. Specific lipids enhance the activity of UDP-GlcNAc: dolichol phosphate GlcNAc-1-phosphate transferase in rat liver endoplasmic reticulum membrane vesicles (1991), Arch. Biochem. Biophys., 290, 345-354.
Organisms: Rattus norvegicus
Substrates and products: UDP-N-acetyl-alpha-D-glucosamine + dolichyl phosphate -> UMP + N-acetyl-alpha-D-glucosaminyl-diphosphodolichol
Activators (+): cardiolipin (stimulates activity of enzyme in endoplasmic membrane vesicles, due to better solubilization of the dolichol phosphate); monogalactosyldiglyceride (stimulates activity of enzyme in endoplasmic membrane vesicles); phosphatidylethanolamine (stimulates activity of enzyme in endoplasmic membrane vesicles)
Inhibitors (-): Triton X-100 (substrate protects from inhibition); tunicamycin
KM: Km-value for dolichyl phosphate: 0.005 mg/0.1 ml
Localisation: endoplasmic reticulum
Source tissue: liver
Temperature optimum: 40 °C (with 0.5% Triton X-100 in the assay mixture); 60 °C (with either dioleoylphosphatidylethanolamine or cardiolipin in the assay mixture)

Zeng, Y.; Elbein, A.D. UDP-N-acetylglucosamine:dolichyl-phosphate N-acetylglucosamine-1-phosphate transferase is amplified in tunicamycin-resistant soybean cells (1995), Eur. J. Biochem., 233, 458-466.
Organisms: Glycine max
Substrates and products: UDP-N-acetyl-alpha-D-glucosamine + dolichyl phosphate -> UMP + N-acetyl-alpha-D-glucosaminyl-diphosphodolichol
Activators (+): ATP (0.01-0.025 mM, stimulates activity of tunicamycin-resistant cells about 20-30%); phosphatidylglycerol (activity is slightly enhanced)
Inhibitors (-): GDP-mannose (slight); GTP (0.4 mM, 25-30% inhibition, enzyme from tunicamycin-resistant cells, no inhibition of wild-type enzyme up to 0.4 mM); PCMB (the enzyme from tunicamycin-resistant cells is equally sensitive to tunicamycin as the wilde-type enzyme); UDP-GlcNAc (strong inhibition)
Source tissue: cell culture (the tunicamycin resistant cells have a greater than 40fold increase in the activity of the enzyme UDP-GlcNAc:dolichyl-P GlcNAc1P transferase. Increase in enzyme activity is due to an increased production of the enzyme)
Subunits: x * 39000, SDS-PAGE
Molecular weight: 39000 Da (x * 39000, SDS-PAGE)
Thermal stability: 35 °C (the enzyme from tunicamycin-resistant cells is significantly less stable than the wild-type enzyme); 40 °C (the enzyme from tunicamycin-resistant cells is significantly less stable than the wild-type enzyme)

Sorensen, T.K.; Dyer, P.S.; Fierro, F.; Laube, U.; Peberdy, J.F. Characterisation of the gptA gene, encoding UDP N-acetylglucosamine: dolichol phosphate N-acetylglucosaminylphosphoryl transferase, from the filamentous fungus, Aspergillus niger (2003), Biochim. Biophys. Acta, 1619, 89-97.
Organisms: Aspergillus niger, Aspergillus niger N402
Protein: N402 [Aspergillus niger, Aspergillus niger N402]
Natural substrates and products: UDP-N-acetyl-D-glucosamine + dolichyl phosphate -> ? (the enzyme catalyzes the first step in the assembly of dolichol-linked oligosaccharides) [Aspergillus niger, Aspergillus niger N402]
Substrates and products: UDP-N-acetyl-alpha-D-glucosamine + dolichyl phosphate -> UMP + N-acetyl-alpha-D-glucosaminyl-diphosphodolichol [Aspergillus niger, Aspergillus niger N402]
Subunits: x * 51400, calculation from nucleotide sequence [Aspergillus niger]
Molecular weight: 51400 Da (x * 51400, calculation from nucleotide sequence) [Aspergillus niger]

Kukuruzinska, M.A.; Lennon, K. Diminished activity of the first N-glycosylation enzyme, dolichol-P-dependent N-acetylglucosamine-1-P transferase (GPT), gives rise to mutant phenotypes in yeast (1995), Biochim. Biophys. Acta, 1247, 51-59.
Organisms: Saccharomyces cerevisiae
Natural substrates and products: UDP-N-acetyl-D-glucosamine + dolichyl phosphate -> ? (the enzyme initiates the dolichol pathway of protein N-glycosylation. A 2.5- to 4fold reduction in enzyme activity gives rise to distinct phenotypes, whose severity is inversely related to the level of enzyme activity. These phenotypes include hypersensitivity to tunicamycin, enlarged cell size, extensive aggregation, lack of typical stationary arrest and defective spore germination)
Substrates and products: UDP-N-acetyl-alpha-D-glucosamine + dolichyl phosphate -> UMP + N-acetyl-alpha-D-glucosaminyl-diphosphodolichol

Mota, O.M.; Huang, G.T.; Kukuruzinska, M.A. Developmental regulation and tissue-specific expression of hamster dolichol-P-dependent N-acetylglucosamine-1-P transferase (GPT) (1994), Biochem. Biophys. Res. Commun., 204, 284-291.
Organisms: Cricetulus griseus
Natural substrates and products: UDP-N-acetyl-D-glucosamine + dolichyl phosphate -> ? (the enzyme is encoded by ALG7, whose expression affects the extent of N-glycosylation and secretion of proteins)
Substrates and products: UDP-N-acetyl-alpha-D-glucosamine + dolichyl phosphate -> UMP + N-acetyl-alpha-D-glucosaminyl-diphosphodolichol
Source tissue: brain; CHO cell; heart; kidney; lung; spleen; submandibular gland
Variants: A263D (mutation allows plasmid shuffling, indicating that the residue is not essential for activity); D252A (mutation does not allow plasmid shuffling, indicating that the residues is essential for activity); D252A/F254I (mutation does not allow plasmid shuffling, indicating that the residues are essential for activity); D252A/L102F (mutation does not allow plasmid shuffling, indicating that the residues are essential for activity); F249A (mutation allows plasmid shuffling, indicating that the residue is not essential for activity); F257A (mutation allows plasmid shuffling, indicating that the residue is not essential for activity); K125A (mutation allows plasmid shuffling, indicating that the residue is not essential for activity); N182A (mutation allows plasmid shuffling, indicating that the residue is not essential for activity); N182A/I186M (mutation does not allow plasmid shuffling, indicating that the residues are essential for activity); N182A/W122R (mutation does not allow plasmid shuffling, indicating that the residues are essential for activity); N185A (mutation does not allow plasmid shuffling, indicating that the residue is essential for activity); R123A (mutation allows plasmid shuffling, indicating that the residue is not essential for activity); W122R (mutation allows plasmid shuffling, indicating that the residue is not essential for activity); Y256A (mutation allows plasmid shuffling, indicating that the residue is not essential for activity); Y256A/F286S (mutation allows plasmid shuffling, indicating that the residue is not essential for activity)
Molecular weight: ALG7 1.5 kb mRNAs appears to be initiated at a start site downstream from that used by the 1.9 and 2.2 kb species and located bentween two in-frame ATG codons. Translation of these transcripts in vitro provides supporting evidence that the 1.5 and 1.9 kb transcripts are translationally competent, giving rise to related protein isoforms with different lengths of their NH2-terminal domains. The 1.9 kb mRNA serves in the synthesis of 36000 Da and 24000 Da species, as well as a low abundance 32000 Da protein. The 1.5 kb transcript gives rise to a translation product of 32000 Da

Huang, G.T.; Lennon, K.; Kukuruzinska, M.A. Characterization of multiple transcripts of the hamster dolichol-P-dependent N-acetylglucosamine-1-P transferase suggests functionally complex expression (1998), Mol. Cell. Biochem., 181, 97-106.
Organisms: Cricetulus griseus
Substrates and products: UDP-N-acetyl-alpha-D-glucosamine + dolichyl phosphate -> UMP + N-acetyl-alpha-D-glucosaminyl-diphosphodolichol
Source tissue: CHO cell

Scocca, J.R.; Krag, S.S. Aspartic acid 252 and asparagine 185 are essential for activity of lipid N-acetylglucosaminylphosphate transferase (1997), Glycobiology, 7, 1181-1191.
Organisms: Cricetulus griseus
Natural substrates and products: UDP-N-acetyl-D-glucosamine + dolichyl phosphate -> ? (the enzyme catalyzes the key step in the assembly of oligosaccharide-lipid intermediates in N-linked glycosylation)
Substrates and products: UDP-N-acetyl-alpha-D-glucosamine + dolichyl phosphate -> UMP + N-acetyl-alpha-D-glucosaminyl-diphosphodolichol
Cloning: plasmid shuffling procedure in Schizosaccharomyces pombe for analyzing site-directed mutations in the cDNA of L-G1PT for their effect on enzymatic activity

Wu, X.; Rush, J.S.; Karaoglu, D.; Krasnewich, D.; Lubinsky, M.S.; Waechter, C.J.; Gilmore, R.; Freeze, H.H. Deficiency of UDP-GlcNAc: dolichol phosphate N-acetylglucosamine-1 phosphate transferase (DPAGT1) causes a novel congenital disorder of glycosylation type Ij (2003), Hum. Mutat., 22, 144-150.
Organisms: Homo sapiens
Natural substrates and products: UDP-N-acetyl-D-glucosamine + dolichyl phosphate -> ? (deficiency of UDP-GlcNAc:dolichol phosphate N-acetylglucosamine-1 phosphate transferase (DPAGT1) causes a novel congenital disorder of glycosylation type Ij)
Substrates and products: UDP-N-acetyl-alpha-D-glucosamine + dolichyl phosphate -> UMP + N-acetyl-alpha-D-glucosaminyl-diphosphodolichol
Variants: Y170C (mutant enzyme has almost no activity)

Meissner, J.D.; Naumann, A.; Mueller, W.H.; Scheibe, R.J. Regulation of UDP-N-acetylglucosamine:dolichyl-phosphate N-acetylglucosamine-1-phosphate transferase by retinoic acid in P19 cells (1999), Biochem. J., 338, 561-568.
Organisms: Mus musculus
Natural substrates and products: UDP-N-acetyl-D-glucosamine + dolichyl phosphate -> ? (first enzyme in the dolichol pathway of protein N-glycosylation. The all-trans-retinoic acid induction of the enzyme has a regulatory impact on the dolichol pathway)
Substrates and products: UDP-N-acetyl-alpha-D-glucosamine + dolichyl phosphate -> UMP + N-acetyl-alpha-D-glucosaminyl-diphosphodolichol
Source tissue: P-19 cell

Zara, J.; Lehrman, M.A. Role of the carboxyl terminus in stable expression of hamster UDP-GlcNAc:dolichol-P GlcNAc-1-P transferase (1994), J. Biol. Chem., 269, 19108-19115.
Organisms: Cricetulus griseus
Natural substrates and products: UDP-N-acetyl-D-glucosamine + dolichyl phosphate -> ? (the enzyme catalyzes the committed step for N-linked glycosylation)
Substrates and products: UDP-N-acetyl-alpha-D-glucosamine + dolichyl phosphate -> UMP + N-acetyl-alpha-D-glucosaminyl-diphosphodolichol
Localisation: endoplasmic reticulum
Source tissue: CHO cell
Variants: DELTA395-408 (mutation fully eliminates enzyme expression in vivo); DELTA398-408 (removal of the last 11 amino acids 398-408 from the enzyme has no significant effect on the catalytic activity, thermal stability, tunicamycin binding, reticular localization, or consumption of cellular dolichol phosphate); F395L/S396M/I397W (expression of the mutant enzyme); F395L/S396M/I397W/DELTA398-408 (mutation fully eliminates enzyme expression in vivo)

Rajput, B.; Ma, J.; Vijay, I.K. Structure and organization of mouse GlcNAc-1-phosphate transferase gene (1994), J. Biol. Chem., 269, 9590-9597.
Organisms: Mus musculus
Natural substrates and products: UDP-N-acetyl-D-glucosamine + dolichyl phosphate -> ? (enzyme activity, immunoreactive GPT, and GPT mRNA are modulated in parallel during development and stimulated to a similar extent by a combination of insulin, hydrocortisone and prolactin in mouse mammary gland)
Substrates and products: UDP-N-acetyl-alpha-D-glucosamine + dolichyl phosphate -> UMP + N-acetyl-alpha-D-glucosaminyl-diphosphodolichol
Source tissue: mammary gland

Dan, N.; Middleton, R.B.; Lehrman, M.A. Hamster UDP-N-acetylglucosamine:dolichol-P N acetylglucosamine-1-P transferase has multiple transmembrane spans and a critical cytosolic loop (1996), J. Biol. Chem., 271, 30717-30724.
Organisms: Cricetulus griseus
Natural substrates and products: UDP-N-acetyl-D-glucosamine + dolichyl phosphate -> ? (the enzyme catalyzes the committed step for N-linked glycosylation)
Substrates and products: UDP-N-acetyl-alpha-D-glucosamine + dolichyl phosphate -> UMP + N-acetyl-alpha-D-glucosaminyl-diphosphodolichol
Localisation: endoplasmic reticulum (the enzyme has multiple transmembrane spans and a critical cytosolic loop)
Source tissue: CHO cell

Dan, N.; Lehrman, M.A. Oligomerization of hamster UDP-GlcNAc:dolichol-P GlcNAc-1-P transferase, an enzyme with multiple transmembrane spans (1997), J. Biol. Chem., 272, 14214-14219.
Organisms: Cricetulus griseus
Substrates and products: UDP-N-acetyl-alpha-D-glucosamine + dolichyl phosphate -> UMP + N-acetyl-alpha-D-glucosaminyl-diphosphodolichol
Localisation: endoplasmic reticulum (an enzyme with multiple transmembrane spans); membrane (enzyme with multiple transmembrane spans)
Source tissue: CHO cell
Variants: R303K (catalytically inactive mutant enzyme, this mutant can be expressed in CHO-K1 cells and can bind tunicamycin efficiently, indicative of proper folding. The R303K mutant can inhibit exogenously expressed normal enzyme)
Subunits: dimer (2 * 34000, the 67000 Da enzyme form is a homodimer of UDP-N-acetylglucosamine-dolichyl-phosphate N-acetylglucosaminephosphotransferase or perhaps a hetero-oligomer with another microsomal component)
Molecular weight: 34000 Da (2 * 34000, the 67000 Da enzyme form is a homodimer of UDP-N-acetylglucosamine-dolichyl-phosphate N-acetylglucosaminephosphotransferase or perhaps a hetero-oligomer with another microsomal component)

Mendelsohn, R.D.; Helmerhorst, E.J.; Cipollo, J.F.; Kukuruzinska, M.A. A hypomorphic allele of the first N-glycosylation gene, ALG7, causes mitochondrial defects in yeast (2005), Biochim. Biophys. Acta, 1723, 33-44.
Organisms: Saccharomyces cerevisiae
Natural substrates and products: alg7 mutants show diminished activity of GPT, reduced steady-state levels of lipid-linked oligosaccharides and hypoglycosylated carboxypeptidase Y. Mutants also lack mitochondrial DNA including the genes that encode the components of the respiratory machinery
Names used: Dol-P dependent GlcNAc-1-P transferase (enzyme is encoded by ALG7); GPT

Gao, N.; Shang, J.; Lehrman, M.A. Unexpected basis for impaired Glc3Man9GlcNAc2-P-P-dolichol biosynthesis by elevated expression of Glcnac-1-p transferase (2007), Glycobiology, 18, 125-134.
Organisms: Cricetulus griseus, Mesocricetus auratus
Substrates and products: overexpression of GPT in CHO-K1 cells does not go along with accumulation of intermediate Man5GlcNAc2-diphosphodolichol because of alteration of levels of oligosaccharide-diphosphodolichol and monosaccharide-phosphodolichol or through GPT enzymatic activity and excessive dolichyl phosphate consumption but rather may interfere with utilization of mannose- and glucosephosphodolichol [Cricetulus griseus]; UDP-N-acetyl-alpha-D-glucosamine + dolichyl phosphate -> UMP + N-acetyl-alpha-D-glucosaminyl-diphosphodolichol [Mesocricetus auratus]; UDP-N-acetyl-alpha-D-glucosamine + dolichyl phosphate -> UMP + N-acetyl-alpha-D-glucosaminyl-diphosphodolichol (product: initiating subsequent synthesis of Glc3Man9GlcNAc2-diphosphodolichol) [Cricetulus griseus]
Inhibitors (-): GDP-mannose (5 residues of mannose from GDP-mannose) [Mesocricetus auratus]; tunicamycin [Mesocricetus auratus]
Localisation: microsome (microsomal membranes) [Cricetulus griseus]
Source tissue: CHO-K1 cell [Cricetulus griseus]
Names used: GlcNAc-1-P transferase [Cricetulus griseus, Mesocricetus auratus]; GPT [Cricetulus griseus, Mesocricetus auratus]

Plante, M.; Claveau, S.; Lepage, P.; Lavoie, E.M.; Brunet, S.; Roquis, D.; Morin, C.; Vezina, H.; Laprise, C. Mucolipidosis II: a single causal mutation in the N-acetylglucosamine-1-phosphotransferase gene (GNPTAB) in a French Canadian founder population (2008), Clin. Genet., 73, 236-244.
Organisms: Homo sapiens
Protein: french Canadian founder population in Saguenay-Lac-Saint-Jean (Quebec, Canada) with mucolipidosis II carrier rate at 1/39 (highest worldwide)
Variants: c.3503_3504delTC: heterozygous, two-nucleotide deletion in exon 19, causes frameshift and premature translational stop (p.L1168QfsX5), detected by PCR in all tested parents of children with mucolipidosis II
Names used: GlcNAc-phosphotransferase (encoded by genes GNPTAB and GNPTG, deficiency causes mucolipidosis II); N-acetylglucosamine-1-phosphotransferase

Bretthauer, R.K. Structure, expression, and regulation of UDP-GlcNAc: dolichol phosphate GlcNAc-1-phosphate transferase (DPAGT1) (2009), Curr. Drug Targets, 10, 477-482.
Organisms: Bos taurus, Cricetulus griseus, Homo sapiens, Mus musculus, Rattus norvegicus
Natural substrates and products: UDP-N-acetyl-alpha-D-glucosamine + dolichyl phosphate -> UMP + N-acetyl-alpha-D-glucosaminyl-diphosphodolichol [Cricetulus griseus, Mus musculus, Homo sapiens, Rattus norvegicus, Bos taurus]
Inhibitors (-): tunicamycin [Bos taurus, Cricetulus griseus, Homo sapiens, Mus musculus, Rattus norvegicus]
Function: physiological function (GPT is involved in glycosylation of proteins on asparagine amino acids) [Cricetulus griseus, Mus musculus, Homo sapiens, Rattus norvegicus, Bos taurus]
Localisation: membrane [Cricetulus griseus, Mus musculus]; microsome [Rattus norvegicus]; rough endoplasmic reticulum [Cricetulus griseus, Mus musculus]
Source tissue: CHO cell [Cricetulus griseus]; lung [Homo sapiens, Rattus norvegicus]; mammary gland [Mus musculus, Bos taurus]
Variants: R303K (catalytically inactive mutant) [Cricetulus griseus]
Molecular weight: 34000 Da (monomer, determined by SDS-PAGE and Western blot analysis) [Cricetulus griseus]; 44700 Da [Homo sapiens]; 46000 Da (determined by SDS-PAGE and Western Blot analysis) [Bos taurus]; 46470 Da (theoretical) [Mus musculus]; 50000 Da (determined by SDS-PAGE and Western Blot analysis) [Bos taurus]; 67000 Da (assumed to be a dimeric form, determined by SDS-PAGE and Western blot analysis) [Cricetulus griseus]; 70000 Da (suggested to be a biological precursor or the degraded native enzyme, determined by SDS-PAGE and Western blot analysis) [Bos taurus]; 79400 Da [Rattus norvegicus]
Cloning: for expression in Saccharomyces cerevisiae [Homo sapiens, Bos taurus]
Names used: DPAGT1 [Cricetulus griseus, Mus musculus, Homo sapiens, Rattus norvegicus, Bos taurus]; GPT [Cricetulus griseus, Mus musculus, Homo sapiens, Rattus norvegicus, Bos taurus]; UDP-GlcNAc:dolichol phosphate GlcNAc-1-phosphate transferase [Cricetulus griseus, Mus musculus, Homo sapiens, Rattus norvegicus, Bos taurus]

Kim, H.S.; Kim, M.S.; Hwang, K.A.; Park, S.W.; Jeon, J.H. The UDP-N-acetylglucosamine:dolichol phosphate-N-acetylglucosamine-phosphotransferase gene as a new selection marker for potato transformation (2013), Biosci. Biotechnol. Biochem., 77, 1589-1592.
Organisms: Solanum tuberosum
Protein: G1FCL5
Cloning: stable overexpression of the endogenous gene encoding the enzyme with a tunicamycin resistance BiP gene and using the CaMV 35S promoter in Solanum tuberosum via transfection through the Agrobacterium tumefaciens method, growth of transgenic plants in presence of tunicamycin antibiotic for selection, expression analysis and method evaluation, overview
Application: biotechnology (combination of GPT and tunicamycin is a potential selectable marker system for potato transformation, overview); molecular biology (combination of GPT and tunicamycin is a potential selectable marker system for potato transformation, overview)
Names used: GPT; UDP-N-acetylglucosamine:dolichol phosphate-N-acetylglucosamine-phosphotransferase

Kurosu, M. Structure-based drug discovery by targeting N-glycan biosynthesis, dolichyl-phosphate N-acetylglucosaminephosphotransferase (2019), Future Med. Chem., 11, 927-933 .
Organisms: Homo sapiens
Protein: DPAGT1 (Q9H3H5)
Natural substrates and products: UDP-N-acetyl-alpha-D-glucosamine + dolichyl phosphate -> UMP + N-acetyl-alpha-D-glucosaminyl-diphosphodolichol
Substrates and products: the uridine moiety of UDP-GlcNAc is coordinated with eight hydrogen bonds between the one backbone amide (Leu46), seven side chains of the amino acids and two water molecules. The uridine moiety of tunicamycin occupies the identical binding sites of UDP-GlcNAc
Inhibitors (-): aminouridyl phenoxypiperidinbenzyl butanamide (APPB, APPB shows a strong DPAGT1 inhibitory activity and selectively inhibits growth of the solid tumors at low micromolar concentrations, but does not inhibit growth of a leukemia cell and the healthy cells at these concentrations. Growth inhibition of APPB against the solid cancers is correlated with the expression level of DPAGT1. Docking studies of APPB to DPAGT1, overview); IC50 of compounds in cytotoxic inhibition of growth of several cancer cell lines, overview. Introduction of pharmacologically benign hydrophobic groups which occupy the proposed Dol-P binding site is essential to exhibit DPAGT1 inhibitory activity. Significant conformational changes are observed in the C-terminal end of TM-9, CL-9 and CL-1 in DPAGT1-ligand bound structures, the other portions of DPAGT1 are subtly changed upon binding; tunicamycin (enzyme binding structure analysis, interferes with the first committed enzyme of N-glycan biosynthesis, DPAGT1. A Mg2+ ion is not involved in the binding mode. Arg301, Asn185, and Asp252 residues directly form hydrogen bonding with the C4-OH, C2-NH and C3-OH groups of the GalNAc moiety. The fatty acid chain of tunicamycin is occupied in the hydrophobic tunnel)
Function: malfunction (N-glycan biosynthesis can be inhibited by disruption of the first committed enzyme, DPAGT1); catalytic mechanism of DPAGT1, overview; physiological function (DPAGT1 is an integral membrane protein localized in the endoplasmic reticulum (ER) that catalyzes the transformation from UDP-GlcNAc to N-acetyl-D-glucosaminyl-diphosphodolichol. Anchored N-acetyl-D-glucosaminyldiphosphodolichol in the ER membrane is modified by sequential glycosyltransferases to form dolichol-linked oligosaccharide precursors that are transferred to selected asparagine residues of polypeptide chains by oligosaccharyltransferase. DPAGT1 catalyzes N-glycosylation of beta-catenin and E-cadherin)
Localisation: endoplasmic reticulum membrane (integral membrane protein)
Subunits: in solution, DPAGT1 exists predominantly as a dimer
Application: medicine (selective DPAGT1 inhibitors have the promising therapeutic potential for certain solid cancers that require increased branching of N-linked glycans in their growth progressions. Inhibition of DPAGT1 may be the Achilles' heel of the biosynthesis of essential N-glycan in solid tumors)
Names used: dolichyl-phosphate N-acetylglucosaminephosphotransferase; DPAGT1